MNXR164341: reaction in the MetaNetX namespace

Reaction: a [PchE non-ribosomal peptide synthase] + 2-hydroxybenzoyl-5'-AMP = O-(S-2-hydroxybenzoylpantetheine-4'-phosphoryl)-L-serine residue + AMP
Mass and charge balanced.

The same reaction in each source database:
- MetaCyc RXN-19466: (salicyl)adenylate + a [PchE non-ribosomal peptide synthase] => a salicyl-[PchE non-ribosomal peptide synthase] + AMP + H+
